Reactions recorded in ECMDB (Escherichia coli K-12 MG1655)

L-Cystine + Water <=> Pyruvic acid + Ammonia + Thiocysteine (R02408)
Adenosine triphosphate + Shikimic acid <=> ADP + Shikimate 3-phosphate (R02412)
Shikimic acid + NADP <=> 3-Dehydro-shikimate + NADPH + Hydrogen ion (R02413)
ADP-Glucose + 1,4-alpha-D-glucan <=> ADP + 1,4-alpha-D-glucan (R02421)
Allantoic acid + Water <=> Ureidoglycine + Ammonia + Carbon dioxide (R02423)
Cysteic acid + alpha-Ketoglutarate <=> 3-Sulfopyruvic acid + L-Glutamate (R02433)
Adenosine triphosphate + L-Ribulose <=> ADP + L-Ribulose 5-phosphate (R02439)
3-Sulfinoalanine <=> Hypotaurine + Carbon dioxide (R02466)
(R)-Pantoate + NADP <=> 2-Dehydropantoate + NADPH + Hydrogen ion (R02472)
Adenosine triphosphate + (R)-Pantoate + beta-Alanine <=> Adenosine monophosphate + Pyrophosphate + Pantothenic acid (R02473)
Deoxycytidine + Water <=> Deoxyuridine + Ammonia (R02485)
Adenosine triphosphate + Pyridoxamine <=> ADP + Pyridoxamine 5'-phosphate (R02493)
Cystathionine + Succinic acid <=> O-Succinyl-L-homoserine + L-Cysteine (R02508)
D-Lactaldehyde + NAD <=> Pyruvaldehyde + NADH + Hydrogen ion (R02527)
Aminoacetone + Water + Oxygen <=> Pyruvaldehyde + Ammonia + Hydrogen peroxide (R02529)
S-Lactoylglutathione <=> Glutathione + Pyruvaldehyde (R02530)
Phenylacetaldehyde + NAD + Water <=> Benzeneacetic acid + NADH + Hydrogen ion (R02536)
Meso-Tartaric acid + NAD <=> 2-Hydroxy-3-oxosuccinate + NADH + Hydrogen ion (R02545)
Guanosine triphosphate + Water <=> Cyclic pyranopterin monophosphate + Pyrophosphate (R09394; PMID 21988831)
4-Aminobutyraldehyde + NAD + Water <=> gamma-Aminobutyric acid + NADH + Hydrogen ion (R02549)
D-Altronate + NAD <=> 5-Keto-D-gluconate + NADH + Hydrogen ion (R02555)
Deoxyadenosine + Water <=> Deoxyinosine + Ammonia (R02556)
Betaine aldehyde + NADP + Water <=> Betaine + NADPH + 2 Hydrogen ion (R02566)
Fructose 1-phosphate <=> Dihydroxyacetone phosphate + D-Glyceraldehyde (R02568)
Acetyl-CoA + Enzyme N6-(dihydrolipoyl)lysine <=> Coenzyme A + [Dihydrolipoyllysine-residue acetyltransferase] S-acetyldihydrolipoyllysine (R02569)
Succinyl-CoA + Enzyme N6-(dihydrolipoyl)lysine <=> Coenzyme A + [Dihydrolipoyllysine-residue succinyltransferase] S-succinyldihydrolipoyllysine (R02570)
Glutaryl-CoA + Enzyme N6-(dihydrolipoyl)lysine <=> Coenzyme A + [Dihydrolipoyllysine-residue succinyltransferase] S-glutaryldihydrolipoyllysine (R02571)
2-Hydroxy-2,4-pentadienoate + Succinic acid <=> 2-Hydroxy-6-ketononadienedicarboxylate + Water (R02603)
Phenylethylamine + Oxygen + Water <=> Phenylacetaldehyde + Ammonia + Hydrogen peroxide (R02613)
3-Sulfinoalanine + alpha-Ketoglutarate <=> 3-Sulfinylpyruvic acid + L-Glutamate (R02619)
Protein N(pi)-phospho-L-histidine + D-Mannose <=> Protein histidine + Mannose 6-phosphate (R02630)
3-Dehydro-L-gulonate + NAD <=> 2,3-Diketo-L-gulonate + NADH + Hydrogen ion (R02637)
3-Dehydro-L-gulonate + NADP <=> 2,3-Diketo-L-gulonate + NADPH + Hydrogen ion (R02639)
Adenosine triphosphate + N-Acetyl-L-alanine <=> ADP + N-Acetyl-L-glutamyl 5-phosphate (R02649)
2 3-Hydroxyanthranilic acid + 4 Oxygen <=> Cinnavalininate + 2 Superoxide anion + 2 Hydrogen peroxide + 2 Hydrogen ion (R02670)
2 PG(16:0/16:0) <=> cardiolipin (tetrahexadecanoyl, n-C16:0) + Glycerol (PMID 21988831)
Sorbitol-6-phosphate + NAD <=> beta-D-Fructose 6-phosphate + NADH + Hydrogen ion (R05607)
Protein N(pi)-phospho-L-histidine + Mannitol <=> Protein histidine + Sorbitol-6-phosphate (R02704)
Adenosine triphosphate + N-Acetylmannosamine <=> ADP + N-Acetyl-D-mannosamine 6-phosphate (R02705)
N-Acetylmannosamine + Phosphate <=> N-Acetyl-D-mannosamine 6-phosphate + Water (R02706)
Xanthylic acid + Water <=> Xanthosine + Phosphate (R02719)
Xanthosine 5-triphosphate + Water <=> Xanthylic acid + Pyrophosphate (R02720)
L-Serine + Indoleglycerol phosphate <=> L-Tryptophan + D-Glyceraldehyde 3-phosphate + Water (R02722)
beta-D-Glucose 1-phosphate <=> beta-D-Glucose 6-phosphate (R02728; PMID 22102590)
Diaminopimelic acid <=> Meso-2,6-Diaminoheptanedioate (R02735; PMID 22102590)
2 PG(18:1(11Z)/18:1(11Z)) <=> CL(18:1(11Z)/18:1(11Z)/18:1(11Z)/18:2(9Z,12Z)) + Glycerol (PMID 21988831)
beta-D-Glucose 6-phosphate + NADP <=> 6-Phosphonoglucono-D-lactone + NADPH + Hydrogen ion (R02736)
UDP-Glucose + Glucose 6-phosphate <=> Uridine 5'-diphosphate + Trehalose 6-phosphate (R02737)
Protein N(pi)-phospho-L-histidine + D-Glucose <=> Protein histidine + Glucose 6-phosphate (R02738)
Glucose 6-phosphate + Alpha-D-glucose 6-phosphate <=> beta-D-Glucose 6-phosphate (R02739)
Glucose 6-phosphate <=> beta-D-Fructose 6-phosphate (R02740)
Deoxyribose 5-phosphate + ADP <=> Deoxyribose + Adenosine triphosphate (R02750)
D-Glucarate + Glucaric acid <=> 5-Dehydro-4-deoxy-D-glucarate + Water (R02752)
5-Dehydro-4-deoxy-D-glucarate <=> Pyruvic acid + Tartronate semialdehyde (R02754)
2 PG(12:0/12:0) <=> cardiolipin (tetradodecanoyl, n-C12:0) + Glycerol (PMID 21988831)
Deoxythymidine diphosphate-L-rhamnose + NADP <=> dTDP-4-Dehydro-6-deoxy-L-mannose + NADPH + Hydrogen ion (R02777)
Trehalose 6-phosphate + Water <=> Trehalose + Phosphate (R02778)
Trehalose + Protein N(pi)-phospho-L-histidine <=> Trehalose 6-phosphate + Protein histidine (R02780)
Adenosine triphosphate + UDP-N-Acetylmuramoyl-L-alanine + D-Glutamic acid <=> ADP + Phosphate + UDP-N-Acetylmuramoyl-L-alanyl-D-glutamate (R02783)
Adenosine triphosphate + UDP-N-Acetylmuramoyl-L-alanyl-D-glutamate + Meso-2,6-Diaminoheptanedioate <=> ADP + Phosphate + UDP-N-Acetylmuramoyl-L-alanyl-D-glutamyl-meso-2,6-diaminoheptanedioate (R02788)